A model for the response to rereplication in mitotic cycling and endocycling cells
Endocycling cells do not apoptose in response to DNA rereplication genotoxic stress. Sonam Mehrotra, et al. Genes Dev. 2008 Nov 15;22(22):3158-3171. PMC2593612, Figure 7

A model for the response to rereplication in mitotic cycling and endocycling cells. Overexpression of Dup results in rereplication, DNA damage, and activation of ATM, in mitotic cycling and endocycling cells. Active ATM is known to phosphorylate H2AV and also Chk2, which in turn phosphorylates p53, thereby activating its transcriptional activity. In mitotic cycling cells after rereplication, transcription of the proapoptotic genes at the H99 locus is induced by p53, and perhaps also other transcription factors via a p53-independent pathway (dotted arrows). In endocycling cells, proapoptotic gene expression is dampened, perhaps by an epigenetic silencing at the H99 locus (circles depict repressed chromatin). This would blunt the ability of p53 and other transcription factors to induce transcription of these genes in the endocycling cells. (Circle inset above) Unchallenged endocycling cells also have DNA damage at difficult-to-replicate euchromatin–heterochromatin junctions during endoreduplication, explaining their need to block apoptosis downstream from active ATM.

Possible Homo sapiens genes, matched automatically to the figure's text: CHEK2, TP53, ATM
